Reactions and enzymes of one metabolic pathway
1. NADH + ubiquinone + 6 H+[side 1] = NAD+ + ubiquinol + 7 H+[side 2]
   enzyme: NADH:ubiquinone reductase (H+-translocating) (EC 7.1.1.2) [Homo sapiens NDUFS1, NDUFS2, NDUFS3, NDUFS7, NDUFS8, NDUFV1, NDUFV2, MT-ND1, MT-ND2, MT-ND3, MT-ND4L, MT-ND4; Mus musculus Ndufs1, Ndufs2, Ndufs3, Ndufs7, Ndufs8, Ndufv1, Ndufv2, Mtnd1, mt-Nd2, mt-Nd3, Mtnd4l, Mtnd4; Arabidopsis thaliana At1g79010, At1g16700, EMB1467, NAD7, NAD9, At5g11770, At5g08530, At4g02580, ND1, ND2, ND3, ND4L; Bacillus subtilis subsp. subtilis str. 168 ahpF]; NADH:ubiquinone reductase (Na+-transporting) (EC 7.2.1.1); NADPH dehydrogenase (quinone) (EC 1.6.5.10) [Homo sapiens CBR3, CBR4; Mus musculus Cbr3, Cbr4; Escherichia coli K-12 mdaB, nfsA]; NADH dehydrogenase (quinone) (EC 1.6.5.11); NAD(P)H dehydrogenase (quinone) (EC 1.6.5.2) [Homo sapiens NQO1; Mus musculus Nqo1; Escherichia coli K-12 chrR, kefF, kefG, nfsB, wrbA, qorB; Arabidopsis thaliana FQR1, At4g27270, At4g36750, At5g58800, NQR]; NADH:quinone reductase (non-electrogenic) (EC 1.6.5.9) [Saccharomyces cerevisiae S288C NDE1, NDE2, NDI1; Escherichia coli K-12 ndh; Arabidopsis thaliana NDA1, NDA2, NDB1, NDB2, NDB3, NDB4, NDC1]; NADH dehydrogenase (EC 1.6.99.3); dihydrolipoyl dehydrogenase (EC 1.8.1.4) [Homo sapiens DLD; Mus musculus Dld; Saccharomyces cerevisiae S288C LPD1; Escherichia coli K-12 lpdA; Arabidopsis thaliana LPD1, LPD2; Bacillus subtilis subsp. subtilis str. 168 pdhD, bfmBC, acoL]; alcohol dehydrogenase (EC 1.1.1.1) [Homo sapiens ADH1A, ADH1B, ADH1C, ADH6, ADH7, ADH5; Mus musculus Adh1, Adh7, Adh5; Saccharomyces cerevisiae S288C ADH1, ADH2, ADH3, ADH4, ADH5, SFA1; Escherichia coli K-12 yiaY, adhE, adhP, eutG, frmA; Arabidopsis thaliana ADH1, At1g22430, At1g22440, At1g32780, At1g64710, At4g22110, At5g24760, At5g42250, ADH2]
   note: natural substrates, multi-step reaction
   ids: KEGG R02163; MetaCyc NADH-DEHYDROG-A-RXN,RXN0-5330; SABIO-RK 11397,566; BRENDA BR36921,BS377313
2. 2 ubiquinol + O2 + n H+[side 1] = 2 ubiquinone + 2 H2O + n H+[side 2]
   enzyme: ubiquinol oxidase (non-electrogenic) (EC 1.10.3.11) [Arabidopsis thaliana AOX1A, AOX1B, AOX1C, AOX2, AOX3, AOX4];  (EC 1.11.1); peroxidase (EC 1.11.1.7) [Homo sapiens EPX, LPO; Mus musculus Epx, Lpo; Arabidopsis thaliana PER10, PER11, PER12, PER13, PER14, PER15, PER16, PER17, PER18, PER19, PER1, PER20]; ubiquinol oxidase (H+-transporting) (EC 7.1.1.3) [Escherichia coli K-12 appB, appC, cyoB]; menaquinol oxidase (H+-transporting) (EC 7.1.1.5); quinol oxidase (electrogenic, proton-motive force generating) (EC 7.1.1.7) [Escherichia coli K-12 cydA, cydB, cydX; Bacillus subtilis subsp. subtilis str. 168 cydA, cydB]
   note: natural substrates
   ids: MetaCyc RXN-19778,RXN-21817,RXN-6883,RXN0-5266,RXN0-5268; BRENDA BR49581,BS424473,BS442059
Gene names in square brackets are Swiss-Prot proteins with that EC number.

Pathway: NADH to cytochrome bd oxidase electron transfer II (MetaCyc pathway; reactions matched in BKMS-react)